st8sia1, ST8 alpha-N-acetyl-neuraminide alpha-2,8-sialyltransferase 1 (Danio rerio)
============================================================

Lipid-related gene in the LIPID MAPS Proteome Database (LMP011965). Gene ID 553210. UniProt A1A5W4.

Synonyms: siat 8A; zgc:158304
GO function: sialyltransferase activity (IEA)
GO process: protein glycosylation (IEA)
GO component: Golgi apparatus (IEA); integral component of membrane (IEA)
Domains: Glycosyl transferase, family 29